MSS4, 1-phosphatidylinositol-4-phosphate 5-kinase (Saccharomyces cerevisiae S288c)

Lipid-related gene in the LIPID MAPS Proteome Database (LMP007205). Gene ID 851789. UniProt P38994.

Synonyms: -
Alternate names: 1-phosphatidylinositol-4-phosphate 5-kinase
EC Number: 2.7.1.68
Catalytic Activity: ATP + 1-phosphatidyl-1D-myo-inositol 4- phosphate = ADP + 1-phosphatidyl-1D-myo-inositol 4,5-bisphosphate.
Function: Catalyzes the phosphorylation of phosphatidylinositol 4- phosphate on the fifth hydroxyl of the myo-inositol ring, to form phosphatidylinositol 4,5-bisphosphate. Acts downstream of STT4, but in a pathway that does not involve PKC1. May be involved in the organization of the actin cytoskeleton.
Similarity: Contains 1 PIPK domain. {ECO:0000255 PROSITE- ProRule:PRU00781}.
KEGG pathways: Endocytosis; Inositol phosphate metabolism
BioCyc pathways: phosphatidylinositol phosphate biosynthesis
Reactome pathways: Synthesis of PIPs at the plasma membrane
GO function: 1-phosphatidylinositol-4-phosphate 5-kinase activity (IDA); ATP binding (IEA)
GO process: ascospore-type prospore assembly (IGI); phosphatidylinositol phosphorylation (IDA)
GO component: nucleus (IDA); plasma membrane (IDA)
Domains: Phosphatidylinositol-4-phosphate 5-kinase; Phosphatidylinositol-4-phosphate 5-kinase, C-terminal; Phosphatidylinositol-4-phosphate 5-kinase, N-terminal domain; Phosphatidylinositol-4-phosphate 5-kinase, core; Phosphatidylinositol-4-phosphate 5-kinase, core, subgroup